Caption: Deduced chitin degradation pathway in crustaceans. The gray enzyme and products in the dotted line box may not exist in crustaceans.
Paper: Chitin Synthesis and Degradation in Crustaceans: A Genomic View and Application. Xiaojun Zhang, et al. Mar Drugs. 2021 Mar;19(3):153. PMC8002005, F7
Pathway figure: Deduced chitin degradation pathway in crustaceans
